MNXR162451: Peroxidase

Reaction: 6 H(+) (MNXM1) + 2 sulfite (MNXM726339) + 2 cyanate (MNXM727224) + 2 H2O (WATER) = 2 Cyanosulfurous Acid Anion (MNXM47980) + 3 H2O2 (MNXM732620)
Mass and charge balanced.

The same reaction in each source database:
- BiGG RE1050E (Peroxidase): 2 Cyanate + 6 H+ + 2 H2O H2O + 2 Sulfite = 3 Hydrogen peroxide + 2 Cyanosulfurous Acid Anion
- VMH RE1050C: 3 Hydrogen peroxide + 2 cyanosulfurous acid anion => 2 Water + 6 h + 2 Sulfite + 2 Cyanate
- VMH RE1050E: 3 Hydrogen peroxide + 2 cyanosulfurous acid anion => 6 h + 2 Water + 2 Sulfite + 2 Cyanate
- VMH RE1050L: 3 Hydrogen peroxide + 2 cyanosulfurous acid anion => 2 Water + 6 h + 2 Sulfite + 2 Cyanate
- VMH RE1050N: 3 Hydrogen peroxide + 2 cyanosulfurous acid anion => 2 Water + 6 h + 2 Sulfite + 2 Cyanate
